Chorismate biosynthesis in Thermotoga maritima (strain ATCC 43589 / DSM 3109 / JCM 10099 / NBRC 100826 / MSB8)

Class: Metabolic intermediate biosynthesis

Sub-pathway: chorismate from D-erythrose 4-phosphate and phosphoenolpyruvate
Step 1 of 7: Phospho-2-dehydro-3-deoxyheptonate aldolase, gene aroF (TM_0343), UniProt Q9WYH8, EC 2.5.1.54
  D-erythrose 4-phosphate + phosphoenolpyruvate + H2O = 7-phospho-2-dehydro-3-deoxy-D-arabino-heptonate + phosphate [RHEA:14717]
  Cofactors: a divalent metal cation
  Regulation: Inhibited by L-phenylalanine and L-tyrosine.
  Location: Cytoplasm
Step 2 of 7: Bifunctional shikimate kinase/3-dehydroquinate synthase, gene aroKB (TM_0348), UniProt Q9WYI3, EC 2.7.1.71, 4.2.3.4
  7-phospho-2-dehydro-3-deoxy-D-arabino-heptonate = 3-dehydroquinate + phosphate [RHEA:21968]
  shikimate + ATP = 3-phosphoshikimate + ADP + H(+) [RHEA:13121]
  Cofactors: Mg(2+), NAD(+), a divalent metal cation
  Location: Cytoplasm
  Function: Catalyzes the specific phosphorylation of the 3-hydroxyl group of shikimic acid using ATP as a cosubstrate.
Step 3 of 7: 3-dehydroquinate dehydratase, gene aroQ (TM_0349), UniProt Q9WYI4, EC 4.2.1.10
  3-dehydroquinate = 3-dehydroshikimate + H2O [RHEA:21096]
  Function: Catalyzes a trans-dehydration via an enolate intermediate.
Step 4 of 7: Shikimate dehydrogenase (NADP(+)), gene aroE (TM_0346), UniProt Q9WYI1, EC 1.1.1.25
  shikimate + NADP(+) = 3-dehydroshikimate + NADPH + H(+) [RHEA:17737]
  Evidence for the pathway: by sequence model
Step 5 of 7: Bifunctional shikimate kinase/3-dehydroquinate synthase, gene aroKB (TM_0348), UniProt Q9WYI3, EC 2.7.1.71, 4.2.3.4
  7-phospho-2-dehydro-3-deoxy-D-arabino-heptonate = 3-dehydroquinate + phosphate [RHEA:21968]
  shikimate + ATP = 3-phosphoshikimate + ADP + H(+) [RHEA:13121]
  Cofactors: Mg(2+), NAD(+), a divalent metal cation
  Location: Cytoplasm
Step 6 of 7: 3-phosphoshikimate 1-carboxyvinyltransferase, gene aroA (TM_0345), UniProt Q9WYI0, EC 2.5.1.19
  3-phosphoshikimate + phosphoenolpyruvate => 5-O-(1-carboxyvinyl)-3-phosphoshikimate + phosphate [RHEA:21256]
  Location: Cytoplasm
  Function: Catalyzes the transfer of the enolpyruvyl moiety of phosphoenolpyruvate (PEP) to the 5-hydroxyl of shikimate-3-phosphate (S3P) to produce enolpyruvyl shikimate-3-phosphate and inorganic phosphate.
  Evidence for the pathway: by sequence model
Step 7 of 7: Chorismate synthase, gene aroC (TM_0347), UniProt Q9WYI2, EC 4.2.3.5
  5-O-(1-carboxyvinyl)-3-phosphoshikimate = chorismate + phosphate [RHEA:21020]
  Cofactors: FMNH2
  Function: Catalyzes the anti-1,4-elimination of the C-3 phosphate and the C-6 proR hydrogen from 5-enolpyruvylshikimate-3-phosphate (EPSP) to yield chorismate, which is the branch point compound that serves as the starting substrate for the three terminal pathways of aromatic amino acid biosynthesis. This reaction introduces a second double bond into the aromatic ring system.
  Evidence for the pathway: by sequence model
